Organism: Nitratidesulfovibrio vulgaris (strain ATCC 29579 / DSM 644 / CCUG 34227 / NCIMB 8303 / VKM B-1760 / Hildenborough) (Desulfovibrio vulgaris)

Member: Bifunctional protein FolD, gene folD (DVU_0323), UniProt Q72F91, EC 1.5.1.5, 3.5.4.9
  (6R)-5,10-methylene-5,6,7,8-tetrahydrofolate + NADP(+) = (6R)-5,10-methenyltetrahydrofolate + NADPH [RHEA:22812]
  (6R)-5,10-methenyltetrahydrofolate + H2O = (6R)-10-formyltetrahydrofolate + H(+) [RHEA:23700]
  Function: Catalyzes the oxidation of 5,10-methylenetetrahydrofolate to 5,10-methenyltetrahydrofolate and then the hydrolysis of 5,10-methenyltetrahydrofolate to 10-formyltetrahydrofolate.
  Evidence for the pathway: by sequence model
Member: Serine hydroxymethyltransferase, gene glyA (DVU_1203), UniProt Q72CT0, EC 2.1.2.1
  (6R)-5,10-methylene-5,6,7,8-tetrahydrofolate + glycine + H2O = (6S)-5,6,7,8-tetrahydrofolate + L-serine [RHEA:15481]
  Cofactors: pyridoxal 5'-phosphate
  Location: Cytoplasm
  Function: Catalyzes the reversible interconversion of serine and glycine with tetrahydrofolate (THF) serving as the one-carbon carrier. This reaction serves as the major source of one-carbon groups required for the biosynthesis of purines, thymidylate, methionine, and other important biomolecules. Also exhibits THF-independent aldolase activity toward beta-hydroxyamino acids, producing glycine and aldehydes, via a retro-aldol mechanism.
  Evidence for the pathway: by sequence model

Pathway: tetrahydrofolate interconversion (one-carbon metabolism) in Nitratidesulfovibrio vulgaris (strain ATCC 29579 / DSM 644 / CCUG 34227 / NCIMB 8303 / VKM B-1760 / Hildenborough) (Desulfovibrio vulgaris).
